hsa-miR-26a-2-3p
Homo sapiens, miRTarBase

Content: experimentally tested microRNA to target interactions; genes are those of the organism named

Repressed targets with strong evidence (1):
- BRCA1 (BRCA1 DNA repair associated): Luciferase reporter assay (site GAAGCACAGAGTGGCUUGGCCUCAAGAGAAUAGC); PMID 38803352

Weak evidence from CLASH, PMID 23622248 (2):
- FER (FER tyrosine kinase)
- SYCE1 (synaptonemal complex central element protein 1)

Weak evidence from HITS-CLIP, PMID 19536157 (4):
- PRKCH (protein kinase C eta)
- NLN (neurolysin)
- HNRNPA3 (heterogeneous nuclear ribonucleoprotein A3)
- PPIP5K2 (diphosphoinositol pentakisphosphate kinase 2)

Weak evidence from HITS-CLIP, PMID 23313552 (4):
ANP32B TIMM29 ZBTB10 ZNF573

Weak evidence from HITS-CLIP, PMID 23824327 (25):
CCDC149 KDELR1 GABRG2 PKN2 GOSR1 TAB1 SRSF7 PSME3IP1 ZNF326 PTEN ZNF48 PHF13 LANCL3 KANK2 ZNF652 PLSCR1 ZKSCAN2 DEPTOR SOWAHC ASB16 GABRB1 FGFBP3 RBM20 SAR1A SCOC

Weak evidence from HITS-CLIP, PMID 27418678 (1):
CEP126

Weak evidence from HITS-CLIP, PMID 28735896 (1):
- AFF2 (ALF transcription elongation factor 2)

Weak evidence from PAR-CLIP, PMID 20371350 (2):
BIRC5 RPL36A-HNRNPH2

Weak evidence from PAR-CLIP, PMID 21572407 (3):
CSRNP3, UPP2, ZBTB18

Weak evidence from PAR-CLIP, PMID 22012620 (7):
- AAK1 (AP2 associated kinase 1)
- CYTIP (cytohesin 1 interacting protein)
- IYD (iodotyrosine deiodinase)
- SHISA6 (shisa family member 6)
- STX7 (syntaxin 7)
- UTRN (utrophin)
- ZNF695 (zinc finger protein 695)

Weak evidence from PAR-CLIP, PMID 22100165 (2):
- HBS1L (HBS1 like translational GTPase)
- ABHD2 (abhydrolase domain containing 2, acylglycerol lipase)

Weak evidence from PAR-CLIP, PMID 23446348 (4):
- DMAC2L (distal membrane arm assembly component 2 like)
- INTS2 (integrator complex subunit 2)
- MCOLN2 (mucolipin TRP cation channel 2)
- USP42 (ubiquitin specific peptidase 42)

Weak evidence from PAR-CLIP, PMID 23592263 (1):
LRPPRC

Weak evidence from PAR-CLIP, PMID 27292025 (3):
- KMT2A (lysine methyltransferase 2A)
- SYT17 (synaptotagmin 17)
- WSB2 (WD repeat and SOCS box containing 2)
